a cardiolipin + NAD(+) = a diphosphatidylglycerone + NADH + H(+)
Rhea reaction RHEA:81091

Left side:
- a cardiolipin [cardiolipin(2−)]: CHEBI:62237; formula C13H16O17P2R4, charge -2; SMILES [1*]C(=O)OC[C@H](COP(=O)([O-])OCC(O)COP(=O)([O-])OC[C@@H](COC([3*])=O)OC([4*])=O)OC([2*])=O
- NAD(+) [NAD(1−)]: CHEBI:57540; formula C21H26N7O14P2, charge -1; SMILES NC(=O)c1ccc[n+]([C@@H]2O[C@H](COP(=O)([O-])OP(=O)([O-])OC[C@H]3O[C@@H](n4cnc5c(N)ncnc54)[C@H](O)[C@@H]3O)[C@@H](O)[C@H]2O)c1
Right side:
- a diphosphatidylglycerone [cardiolipin ketone(2−)]: CHEBI:231790; formula C13H14O17P2R4, charge -2; SMILES [1*]C(=O)OC[C@H](COP(=O)([O-])OCC(=O)COP(=O)([O-])OC[C@@H](COC([3*])=O)OC([4*])=O)OC([2*])=O
- NADH [NADH(2−)]: CHEBI:57945; formula C21H27N7O14P2, charge -2; SMILES NC(=O)C1=CN([C@@H]2O[C@H](COP(=O)([O-])OP(=O)([O-])OC[C@H]3O[C@@H](n4cnc5c(N)ncnc54)[C@H](O)[C@@H]3O)[C@@H](O)[C@H]2O)C=CC1
- H(+) [hydron]: CHEBI:15378; formula H, charge 1; SMILES [H+]
Reaction SMILES (left to right): [1*]C(=O)OC[C@H](COP(=O)([O-])OCC(O)COP(=O)([O-])OC[C@@H](COC([3*])=O)OC([4*])=O)OC([2*])=O.NC(=O)C1=CC=C[N+]([C@@H]2O[C@H](COP(=O)([O-])OP(=O)([O-])OC[C@H]3O[C@@H](N4C=NC5=C4N=CN=C5N)[C@H](O)[C@@H]3O)[C@@H](O)[C@H]2O)=C1>>[1*]C(=O)OC[C@H](COP(=O)([O-])OCC(=O)COP(=O)([O-])OC[C@@H](COC([3*])=O)OC([4*])=O)OC([2*])=O.NC(=O)C1=CN([C@@H]2O[C@H](COP(=O)([O-])OP(=O)([O-])OC[C@H]3O[C@@H](N4C=NC5=C4N=CN=C5N)[C@H](O)[C@@H]3O)[C@@H](O)[C@H]2O)C=CC1.[H+]
Status: approved, chemically balanced.
Gene Ontology function: GO:0160241 cardiolipin dehydrogenase (NAD+) activity
General form of 1 reaction(s):
- 1',3'-bis-[1,2-di-(9Z,12Z-octadecadienoyl)-sn-glycero-3-phospho]-glycerol + NAD(+) = 1',3'-bis-[1,2-di-(9Z,12Z-octadecadienoyl)-sn-glycero-3-phospho]-glycerone + NADH + H(+) (RHEA:81095)

Literature: PMID:26338420
